UNK
Organism: Homo sapiens

Complexes listed under this subunit:
- HT_DM_Cluster440: UNK, UNKL, HECA [Compleat; PMID 22036573]